Type: protein
Organism: Homo sapiens

Targets:
[this protein] up-regulates the activity of MAPK7 by phosphorylation at Tyr221, Thr219. PMID 23612709, PMID 20667468
[this protein] up-regulates MAPK7 by phosphorylation. PMID 12912994, PMID 11782488

Regulator: MAP2K5
Identifier: Q13163
Protein name: Dual specificity mitogen-activated protein kinase kinase 5